MNXR99797: reaction in the MetaNetX namespace

Reaction: 3 UDP (MNXM1102128) + L3fn3rm2masn (MNXM164880) = 3 UDP-alpha-D-galactose (MNXM1104754) + Fn3rm2masn (MNXM163388)
Not balanced or not checked.
Compounds:
- UDP (MNXM1102128; chebi:58223), C9H11N2O12P2, charge -3, SMILES O=C1C=CN([C@@H]2O[C@H](COP(=O)([O-])OP(=O)([O-])[O-])[C@@H](O)[C@H]2O)C(=O)N1
- L3fn3rm2masn (MNXM164880; biggM:l3fn3rm2masn)
- UDP-alpha-D-galactose (MNXM1104754; chebi:66914), C15H22N2O17P2, charge -2, SMILES O=C1C=CN([C@@H]2O[C@H](COP(=O)([O-])OP(=O)([O-])O[C@H]3O[C@H](CO)[C@H](O)[C@H](O)[C@H]3O)[C@@H](O)[C@H]2O)C(=O)N1
- Fn3rm2masn (MNXM163388; biggM:fn3rm2masn)

The same reaction in each source database:
- BiGG G14N5g: 3 H+ + 3 UDP C9H11N2O12P2 + L3fn3rm2masn[g] = 3 UDPgalactose + Fn3rm2masn[g]
